ZFPM1
Organism: Homo sapiens
Identifier: Q8IX07
Protein name: Zinc finger protein ZFPM1

Regulation collected from pathway and interaction resources:
- GATA1 (Erythroid transcription factor) activates ZFPM1 [HINT, HPRD, SIGNOR; PMID 11675338, 19513100, 9230307, 21853041]
- GSK3B (Glycogen synthase kinase-3 beta) acts on ZFPM1 [InnateDB, Lit-BM-17, NetworKIN; PMID 21988832, 17570479]
- ATM (Serine-protein kinase ATM) acts on ZFPM1 [SPIKE; PMID 17525332]
- CEBPG (CCAAT/enhancer-binding protein gamma) represses transcription of ZFPM1 [ExTRI, NTNU.Curated; PMID 12032776]
- SPI1 (Transcription factor PU.1) induces transcription of ZFPM1 [ExTRI, NTNU.Curated; PMID 12032776]
- hsa-miR-183 targets the mRNA of ZFPM1 [miRTarBase; PMID 24762440]
- hsa-miR-200c targets the mRNA of ZFPM1 [miRTarBase; PMID 24762440]
- Binding partners, no direction known: CTBP2 [HINT, HPRD; PMID 9724649]; GATA2 [BioGRID, HPRD; PMID 12483298]; RBBP4 [HINT, IntAct, Lit-BM-17; PMID 21047798, 33961781]

Intercellular roles and location: intracellular